Protein: Amot (angiomotin)
Organism: Mus musculus
Source: PhosphoSitePlus regulatory sites
UniProt: Q8VHG2

Modified sites with a known effect (1):
- S176 phosphorylation: QGHVRSLsERLMQMS | function: protein stabilization; molecular association, regulation; intracellular localization | process: signaling pathway regulation | protein binding: ACTB (disrupted); LATS2 (induced) | note: diffused cytoplasmic distribution of Amot vs colocalization of Amot and F-actin; Hippo pathway activation | PMID 23791731; 28947533
